hsa-miR-1910-5p
Mus musculus, miRTarBase

Content: experimentally tested microRNA to target interactions; genes are those of the organism named

Weak evidence from HITS-CLIP聽, PMID 24038734 (1):
- Tmem127 (transmembrane protein 127)
